# glycosaminoglycan degradation locus of Vibrio cholerae (PUL0580)

Experimentally studied polysaccharide utilization locus (dbCAN-PUL).
Substrate: glycosaminoglycan
Direction: degradation
Organism: Vibrio cholerae
Genome: NC_002505.1, 1930173-1932886
Loci: VC_RS08595-VC_RS08605
Evidence: microarray, qRT-PCR, Western Blot, immunoprecipitation
PMID: 21488982
CAZyme families: CE9
Paper: Two gene clusters co-ordinate for a functional N-acetylglucosamine catabolic pathway in Vibrio cholerae. 21488982, Mol Microbiol. 2011 Jun;80(6):1549-60. doi: 10.1111/j.1365-2958.2011.07664.x. Epub 2011 May 5.

Pathogenic microorganisms like Vibrio cholerae are capable of adapting to diverse living conditions, especially when they transit from their environmental reservoirs to human host. V. cholerae attaches to N-acetylglucosamine (GlcNAc) residues in glycoproteins and lipids present in the intestinal epithelium and chitinous surface of zoo-phytoplanktons in the aquatic environment for its survival and colonization. GlcNAc utilization thus appears to be important for the pathogen to reach sufficient titres in the intestine for producing clinical symptoms of cholera. We report here the involvement of a second cluster of genes working in combination with the classical genes of GlcNAc catabolism, suggesting the occurrence of a novel variant of the process of biochemical conversion of GlcNAc to Fructose-6-phosphate as has been described in other organisms. Colonization was severely attenuated in mutants that were incapable of utilizing GlcNAc. It was also shown that N-acetylglucosamine specific repressor (NagC) performs a dual role - while the classical GlcNAc catabolic genes are under its negative control, the genes belonging to the second cluster are positively regulated by it. Further application of tandem affinity purification to NagC revealed its interaction with a novel partner. Our results provide a genetic program that probably enables V. cholerae to successfully utilize amino - sugars and also highlights a new mode of transcriptional regulation, not described in this organism.

Genes in order:

VC_RS08595, 13-723 (+): N-acetylmannosamine-6-phosphate 2-epimerase
VC_RS08600, 711-1574 (+): signal transduction protein, Glucokinase
VC_RS08605 (nagA), 1578-2714 (+): CAZyme, CE9